MNXR170946: reaction in the MetaNetX namespace

Reaction: 7-deoxyloganetate (MNXM10416) + oxidized [NADPH--hemoprotein reductase] (MNXM1090406) + H2O (WATER) = reduced [NADPH--hemoprotein reductase] (MNXM1090405) + O2 (MNXM735438) + 7-deoxyloganetic aldehyde (MNXM738963)
Not balanced or not checked.
Compounds:
- 7-deoxyloganetate (MNXM10416; chebi:76846), C10H13O4, charge -1, SMILES C[C@H]1CC[C@@H]2C(C(=O)[O-])=CO[C@@H](O)[C@@H]21
- oxidized [NADPH--hemoprotein reductase] (MNXM1090406; rheaG:11965)
- H2O (WATER; mnx:WATER), H2O, charge 0, SMILES [H]O[H]
- reduced [NADPH--hemoprotein reductase] (MNXM1090405; rheaG:11964)
- O2 (MNXM735438; chebi:15379), O2, charge 0, SMILES O=O
- 7-deoxyloganetic aldehyde (MNXM738963; chebi:141989), C10H14O3, charge 0, SMILES C[C@H]1CC[C@@H]2C(C=O)=CO[C@@H](O)[C@@H]21

The same reaction in each source database:
- Rhea 57572: 7-deoxyloganetic aldehyde + reduced [NADPH--hemoprotein reductase] + O2 = 7-deoxyloganetate + oxidized [NADPH--hemoprotein reductase] + H2O + 2 H(+)
